Type: protein
Organism: Homo sapiens

Targets:
- [this protein] up-regulates CFTR by phosphorylation at Ser660, Ser795, Ser813. PMID 10581361, PMID 1377674
- [this protein] up-regulates the activity of CFTR by phosphorylation at Ser700. PMID 1377674
- [this protein] up-regulates FHOD1 by phosphorylation at Ser1131. PMID 15051728, PMID 21106951
- [this protein] up-regulates GTF2I by phosphorylation at Ser412, Ser784. PMID 12082086
- [this protein] up-regulates the activity of PLN by phosphorylation at Ser16. PMID 22199120
- [this protein] up-regulates PPP1R17 by phosphorylation at Thr119, Thr68. PMID 10051666
- [this protein] up-regulates the activity of PRKAR1A by phosphorylation at Ser101. PMID 29378851
- [this protein] up-regulates [this protein] by phosphorylation at Ser65. PMID 12080049
- [this protein] up-regulates PTS by phosphorylation at Ser19. PMID 10531334
- [this protein] up-regulates the activity of RGS18 by phosphorylation at Ser216. PMID 24244663
- [this protein] up-regulates the activity of RGS2 by phosphorylation at Ser46, Ser64. PMID 14608379
- [this protein] up-regulates the activity of SEPTIN3 by phosphorylation at Ser91. PMID 15107017
- [this protein] up-regulates SLC6A4 by phosphorylation at Thr276. PMID 17913921
- [this protein] up-regulates SRF by phosphorylation at Thr159. PMID 12809504
- [this protein] up-regulates the activity of TNNI3 by phosphorylation at Ser23, Ser24. PMID 15769444
- [this protein] up-regulates the activity of TRPC7 by phosphorylation at Thr15. PMID 21402151
- [this protein] down-regulates the activity of ENAH by phosphorylation. PMID 15066263
- [this protein] down-regulates the activity of EVL by phosphorylation. PMID 15066263
- [this protein] down-regulates the activity of GSK3B by phosphorylation. PMID 22131966
- [this protein] down-regulates HRH1 by phosphorylation at Ser398. PMID 10101032, PMID 15107581
- [this protein] down-regulates HSPB1 by phosphorylation at Ser78, Ser82, Thr143. PMID 19593530
- [this protein] down-regulates the activity of LASP1 by phosphorylation at Ser146. PMID 12571245
- [this protein] down-regulates the activity of PLCB3 by phosphorylation at Ser1105, Ser26. PMID 11278298
- [this protein] down-regulates the activity of SF1 by phosphorylation at Ser20. PMID 10449420
- [this protein] down-regulates TRPC3 by phosphorylation at Ser251. PMID 16331690, PMID 14983059
- [this protein] down-regulates TRPC3 by phosphorylation at Thr11. PMID 16331690
- [this protein] down-regulates the activity of TRPC6 by phosphorylation at Thr70, Ser322. PMID 19961855
- [this protein] down-regulates VASP by phosphorylation at Thr278. PMID 12576312
- [this protein] down-regulates the activity of VASP by phosphorylation. PMID 15066263
- [this protein] acts, with unknown effect, on CREB1 by phosphorylation at Ser119. PMID 11175347
- [this protein] acts, with unknown effect, on CRIP2 by phosphorylation at Ser104. PMID 10681529
- [this protein] acts, with unknown effect, on GABRR1 by phosphorylation at Ser443, Ser444. PMID 12175859
- [this protein] acts, with unknown effect, on GKAP1 by phosphorylation at Ser106. PMID 10671526
- [this protein] acts, with unknown effect, on ITPR1 by phosphorylation at Ser1764. PMID 8132598
- [this protein] acts, with unknown effect, on RYR1 by phosphorylation at Ser2843. PMID 8380342
- [this protein] acts, with unknown effect, on VASP by phosphorylation at Ser157, Ser239. PMID 14679200

Regulator: PRKG1
Identifier: Q13976
Protein name: cGMP-dependent protein kinase 1